# CNK1 homodimer

Organism: Homo sapiens
Source: CORUM
Cell line: HEK 293T cells
Purification: anti tag coimmunoprecipitation
Reference: PMID 15845549

Co-expression of activators of the MAP kinase pathway such as RasV12 or the constitutively active MEK mutant MEK-Glu-217/Glu-221 strongly induced dimerization of the CNK proteins (PMID: 15845549).

Subunits (1):
- CNKSR1 (connector enhancer of kinase suppressor of Ras 1): Connector enhancer of kinase suppressor of ras 1; 2 copies

Functions: signaling
